Text mining of the figure suggests these Homo sapiens genes: MALAT1, BAX, BCL2

Caption: Figure.
Paper: Nuclear-Encoded lncRNA MALAT1 Epigenetically Controls Metabolic Reprogramming in HCC Cells through the Mitophagy Pathway. Yijing Zhao, et al. Mol Ther Nucleic Acids. 2021 Mar 5;23:264-276. PMC7773746
Pathway figure: Nuclear-Encoded lncRNA MALAT1 Epigenetically Controls Metabolic Reprogramming in HCC Cells through the Mitophagy Pathway
